4-hydroxyphenylpyruvic acid
Salmo salar, Comparative Toxicogenomics Database, MeSH C010590

Effects on cell and tissue processes:
- [Dichlorodiphenyl Dichloroethylene affects regulation of cellular amino acid metabolic process] which results in increased abundance of 4-hydroxyphenylpyruvic acid, in Hepatocytes, Cells, Cultured (PMID 29148584)
